SynGO synapse annotation of Rps27a
Organism: Mus musculus
Type: Gene Ontology causal activity model
Rationale: 18/5/2018 Pim rule: NAS_CPLX_1 rationale: Ribosomes are present in the axonal compartment (Fig.1, RL22 used as marker protein using the RiboTag mouse line; electron and fluorescence microscopy) and protein translation is shown to occur in this compartment (PMID:27321671). RS27A is a generally accepted constituent of the ribosome. No functions of RS27A are known independent from the ribosomal complex. Inference to term "ribosome (GO:0005840)" part_of "presynapse (GO:0098793)" is trivial. C_ref CC: SynGO ID #1681 ("presynaptic ribosome") P_inf CC: SynGO ID #3212 P_inf CC additional: - Biesemann et al.(2014), PMID:24413018, TableS1, prep:synapse - Boyken et al.(2013), PMID:23622064, TableS1, prep:sv - Takamori et al.(2006), PMID:17110340, TableS1, prep:sv - Distler et al.(2014), PMID:25211037, Table S1, prep:synapse Complex membership: RS27A protein is a fixed member of the 40S ribosomal subunit complex. - Shown in crystal structure (PMID:28138070, see Fig.1, name: es31) - GO annotations to "structural constituent of ribosome (GO:0003735)" (ISO and IEA). Experimental description: "In-depth protein profiling of the postsynaptic density from mouse hippocampus using data-independent acquisition proteomics."
Gene products: Rps27a

Annotated activities:
1. activity of Rps27a [author statement without traceable support: PMID 25211037]
   occurs in: ribosome (part of presynapse) [PMID 25211037]